# malate dehydrogenase [NAD(P)+]
EC 1.1.1.299
Class: Oxidoreductases > Acting on the CH-OH group of donors > With NAD+ or NADP+ as acceptor
Systematic name: (S)-malate:NAD(P)+ oxidoreductase
Also called: MdH II, NAD(P)+-dependent malate dehyrogenase

Reaction
(S)-malate + NAD(P)+ = oxaloacetate + NAD(P)H + H+

Reactions in KEGG
(S)-Malate + NAD+ <=> Oxaloacetate + NADH + H+ (R00342)
(S)-Malate + NADP+ <=> Oxaloacetate + NADPH + H+ (R00343)

Substrates
(S)-malate; NAD+; NADP+

Products
oxaloacetate; NADH; NADPH; H+

Comment
This enzyme, which was characterized from the methanogenic archaeon Methanobacterium thermoautotrophicum, catalyses only the reduction of oxaloacetate, and can use NAD+ and NADP+ with similar specific activity [1]. Different from EC 1.1.1.37 (malate dehydrogenase (NAD+)), EC 1.1.1.82 (malate dehydrogenase (NADP+)) and EC 1.1.5.4 (malate dehydrogenase (quinone)).

History
EC 1.1.1.299 created 2009

References
Thompson H et al. Two malate dehydrogenases in Methanobacterium thermoautotrophicum. Arch Microbiol 170:38-42 (1998) PMID:9639601
